Candidate Homo sapiens genes, from OCR of the figure and alias matching: RIGI, IFIH1, TRIM25, MAVS, IFNA16

Caption: Virus-mediated RIG-I and MDA5 signalling pathway resulting in IFN production. BPV E5 oncoprotein perturbs this pathway leading to a downregulation of IFN production thus contributing to cause a BPV persistent infection. Red arrows indicate downregulation of the proteins by BPV E5.
Paper: Bovine Delta Papillomavirus E5 Oncoprotein Interacts With TRIM25 and Hampers Antiviral Innate Immune Response Mediated by RIG-I-Like Receptors. Francesca De Falco, et al. Front Immunol. 2021;12:658762. PMC8223750, F7
Pathway figure: Bovine Delta Papillomavirus E5 Oncoprotein Interacts With TRIM25 and Hampers Antiviral Innate Immune Response Mediated by RIG-I-Like Receptors
